Pathway figure: Diagrammatic representation of molecular orchestra downstream of insulin receptor
Paper: Molecular and biochemical trajectories from diabetes to Alzheimer’s disease: A critical appraisal. Rajat Sandhir, et al. World J Diabetes. 2015 Sep 25;6(12):1223-1242. PMC4598605, F3

Caption: Diagrammatic representation of molecular orchestra downstream of insulin receptor. IRs activation leads to downstream PI3K signaling pathway with Akt as a central hub which diverges into three main branches including FOXO, GSK3β and mTOR. Akt inhibition leads to activated FOXO and GSK3β response while inactivated mTOR response. FOXO activation leads to cellular stress response, mTOR dysfunction leads to loss of translational control and altered cognition while GSK3β activation leads to Aβ and tau production. T2D: Type 2 diabetes; PI3K: Phosphatidylinositide 3-kinases; Aβ: Amyloid beta; GSK3β: Glycogen synthase kinase 3 beta; FOXO: Forkhead box O; mTOR: Mammalian target of rapamycin; LTD: Long term depression.
